MNXR190808: Choline phosphate cytididyltransferase

Reaction: CDP-choline (MNXM1103046) + diphosphate (MNXM11) = CTP (MNXM1103718) + H(+) (MNXM1) + phosphocholine (MNXM229)
Mass and charge balanced.
Compounds:
- CDP-choline (MNXM1103046; chebi:58779), C14H25N4O11P2, charge -1, SMILES C[N+](C)(C)CCOP(=O)([O-])OP(=O)([O-])OC[C@H]1O[C@@H](N2C=CC(N)=NC2=O)[C@H](O)[C@@H]1O
- diphosphate (MNXM11; chebi:33019), HO7P2, charge -3, SMILES [H]OP(=O)([O-])OP(=O)([O-])[O-]
- CTP (MNXM1103718; chebi:37563), C9H12N3O14P3, charge -4, SMILES NC1=NC(=O)N([C@@H]2O[C@H](COP(=O)([O-])OP(=O)([O-])OP(=O)([O-])[O-])[C@@H](O)[C@H]2O)C=C1
- H(+) (MNXM1; mnx:PROTON), H, charge 1, SMILES [H+]
- phosphocholine (MNXM229; chebi:295975), C5H13NO4P, charge -1, SMILES C[N+](C)(C)CCOP(=O)([O-])[O-]
EC numbers: 2.7.7.15 (choline-phosphate cytidylyltransferase); 2.7.7.57 (N-methylphosphoethanolamine cytidylyltransferase)

The same reaction in each source database:
- BiGG CHLPCTD (Choline phosphate cytididyltransferase): Diphosphate + CDPcholine C14H25N4O11P2 = CTP C9H12N3O14P3 + H+ + Choline phosphate C5H13NO4P
- KEGG R01890 (CTP:choline-phosphate cytidylyltransferase): CTP + Choline phosphate <=> Diphosphate + CDP-choline
- MetaCyc 2.7.7.15-RXN: CTP + phosphocholine + H+ => CDP-choline + diphosphate
- Rhea 18997: phosphocholine + CTP + H(+) = CDP-choline + diphosphate
- SABIO-RK 1949: CTP + Choline phosphate = Diphosphate + CDPcholine
- ModelSEED rxn01380 (CTP:choline-phosphate cytidylyltransferase; CDP-choline pyrophosphorylase; CDP-choline synthetase; CTP-phosphocholine cytidylyltransferase; CTP:phosphorylcholine cytidylyltransferase; Choline-phosphate cytidylyltransferase; Cholinephosphate cytidylyltransferase; R01890; choline phosphate cytididyltransferase; choline phosphate cytidylyltransferase; choline-phosphate cytidylyltransferase; cytidine diphosphocholine pyrophosphorylase; phosphocholine cytidylyltransferase; phosphorylcholine cytidylyltransferase; phosphorylcholine transferase; phosphorylcholine:CTP cytidylyltransferase): CTP + Phosphocholine = PPi + CDPcholine
- ModelSEED rxn31777 (Cholinephosphate cytidylyltransferase; CDP-choline pyrophosphorylase; CDP-choline synthetase; CTP-phosphocholine cytidylyltransferase; CTP:choline-phosphate cytidylyltransferase; CTP:phosphorylcholine cytidylyltransferase; Choline-phosphate cytidylyltransferase; choline phosphate cytididyltransferase; choline phosphate cytidylyltransferase; choline-phosphate cytidylyltransferase; cytidine diphosphocholine pyrophosphorylase; phosphocholine cytidylyltransferase; phosphorylcholine cytidylyltransferase; phosphorylcholine transferase; phosphorylcholine:CTP cytidylyltransferase; rxn70_r): CTP + Phosphocholine = PPi + CDPcholine
- VMH CHLPCTD: h + CTP + choline phosphate(1-) => Diphosphate + CDPcholine
